OR12D2 (olfactory receptor, family 12, subfamily D, member 2)
Signalling relations curated in SPIKE. Organism: Homo sapiens.

- Member of: Olfactory receptors-F12 (family)